Pi4k2b, phosphatidylinositol 4-kinase type 2 beta (Rattus norvegicus)

Lipid-related gene in the LIPID MAPS Proteome Database (LMP013259). Gene ID 305419. UniProt Q5XIL2.

Alternate names: phosphatidylinositol 4-kinase type 2-beta; phosphatidylinositol 4-kinase type II-beta; phosphatidylinositol 4-kinase type-II beta;
Map Location: 14q11
EC Number: 2.7.1.67
Catalytic Activity: ATP + 1-phosphatidyl-1D-myo-inositol = ADP + 1-phosphatidyl-1D-myo-inositol 4-phosphate.
Enzyme Regulation: Recruited and activated by membrane association. Binding to the microsomal membrane has been shown to enhance its activity (By similarity)
Function: Together with PI4K2A and the type III PI4Ks (PIK4CA and PIK4CB) it contributes to the overall PI4-kinase activity of the cell. This contribution may be especially significant in plasma membrane, endosomal and Golgi compartments. The phosphorylation of phosphatidylinositol (PI) to PI4P is the first committed step in the generation of phosphatidylinositol 4,5-bisphosphate (PIP2), a precursor of the second messenger inositol 1,4,5-trisphosphate (InsP3). Contributes to the production of InsP3 in stimulated cells and is likely to be involved in the regulation of vesicular trafficking (By similarity)
Similarity: Belongs to the PI3/PI4-kinase family. Type II PI4K subfamily
Similarity: Contains 1 PI3K/PI4K domain
Subcellular Location: Cytoplasm . Membrane . Note=Mostly cytoplasmic but also found associated with the plasma membrane, the Golgi and endosomes. Compared to PI4K2A, a larger fraction of PI4K2B is cytosolic due to a smaller extent of palmitoylation. Translocates to membranes where it is recruited by PDGF stimulation by a Rac-GTP-dependent mechanism (By similarity)
KEGG pathways: Inositol phosphate metabolism; Inositol phosphate metabolism, PI=> PIP2 => Ins(1,4,5)P3 => Ins(1,3,4,5)P4; Metabolic pathways; Phosphatidylinositol signaling system
Reactome pathways: Metabolism; Metabolism of lipids and lipoproteins; Phospholipid metabolism; PI Metabolism; Synthesis of PIPs at the early endosome membrane; Synthesis of PIPs at the ER membrane; Synthesis of PIPs at the Golgi membrane; Synthesis of PIPs at the plasma membrane
GO function: 1-phosphatidylinositol 4-kinase activity (IEA); ATP binding (IEA)
GO component: cytoplasm (IEA); membrane (IEA)
Domains: Phosphatidylinositol 3-/4-kinase, catalytic domain